# Gm11127
Organism: Mus musculus

Receptors in cell-cell communication lists:
1. Cd8a (T-cell surface glycoprotein CD8 alpha chain): listed by LIANA mouse consensus
2. Cd8b1: listed by LIANA mouse consensus